Regulon: Rex regulon
Species: Actinosynnema mirum DSM 43827
Database: RegPrecise 3
Biological process: Energy metabolism
Effector: NADH
Regulator family: Rex
Regulator locus tag: Amir_6731
Regulog: Rex - Frankineae/Propionibacterineae/Pseudonocardiaceae
Regulator type: Transcription factor
Regulation mode: repressor
Size: 21 genes in 4 operons
Method: comparative genomics reconstruction; positions are relative to the first gene's start codon

Regulated operons:
Operon COG0644
  Site: TTGTGAACAAGTGCACAA at -27 (score 5.7)
  COG0644 (Amir_6683): Putative NAD-dependent reductase, COG0644
Operon nuoA-nuoB-nuoC-nuoD-nuoE-nuoF-nuoG-nuoH-nuoI-nuoJ-nuoK-nuoL-nuoM-nuoN-COG0142
  Sites: ATGTGAATCACTTCACAA at -167 (score 5.4); TTGTGAAGGCTTTCACAA at -135 (score 6.1)
  nuoA (Amir_6682): NADH ubiquinone oxidoreductase chain A (EC 1.6.5.3)
  nuoB (Amir_6681): NADH-ubiquinone oxidoreductase chain B (EC 1.6.5.3)
  nuoC (Amir_6680): NADH-ubiquinone oxidoreductase chain C (EC 1.6.5.3)
  nuoD (Amir_6679): NADH-ubiquinone oxidoreductase chain D (EC 1.6.5.3)
  nuoE (Amir_6678): NADH-ubiquinone oxidoreductase chain E (EC 1.6.5.3)
  nuoF (Amir_6677): NADH-ubiquinone oxidoreductase chain F (EC 1.6.5.3)
  nuoG (Amir_6676): NADH-ubiquinone oxidoreductase chain G (EC 1.6.5.3)
  nuoH (Amir_6675): NADH-ubiquinone oxidoreductase chain H (EC 1.6.5.3)
  nuoI (Amir_6674): NADH-ubiquinone oxidoreductase chain I (EC 1.6.5.3)
  nuoJ (Amir_6673): NADH-ubiquinone oxidoreductase chain J (EC 1.6.5.3)
  nuoK (Amir_6672): NADH-ubiquinone oxidoreductase chain K (EC 1.6.5.3)
  nuoL (Amir_6671): NADH-ubiquinone oxidoreductase chain L (EC 1.6.5.3)
  nuoM (Amir_6670): NADH-ubiquinone oxidoreductase chain M (EC 1.6.5.3)
  nuoN (Amir_6669): NADH-ubiquinone oxidoreductase chain N (EC 1.6.5.3)
  COG0142 (Amir_6668): Octaprenyl-diphosphate synthase (EC 2.5.1.-) / Dimethylallyltransferase (EC 2.5.1.1) / Geranyltranstransferase (farnesyldiphosphate synthase) (EC 2.5.1.10) / Geranylgeranyl pyrophosphate synthetase (EC 2.5.1.29)
Operon whiB
  Site: TCGTGAAAGCATTCACAA at -85 (score 6)
  whiB (Amir_6289): WhiB-family transcriptional regulator involved in differentiation and sporulation
Operon rex-hemA-hemC-hemD
  Site: TTGTGCGTGCGTTCACAA at -95 (score 5.6)
  rex (Amir_6731): Redox-sensitive transcriptional regulator Rex
  hemA (Amir_6730): Glutamyl-tRNA reductase (EC 1.2.1.70)
  hemC (Amir_6729): Porphobilinogen deaminase (EC 2.5.1.61)
  hemD (Amir_6728): Uroporphyrinogen-III methyltransferase (EC 2.1.1.107) / Uroporphyrinogen-III synthase (EC 4.2.1.75)
